Angiotensin II Induces Skeletal Muscle Atrophy by Activating TFEB-Mediated MuRF1 Expression
Angiotensin II Induces Skeletal Muscle Atrophy by Activating TFEB-Mediated MuRF1 Expression. Philipp Du Bois, et al. Circ Res. ;117(5):424-436. PMC4537692, F8

The PKD1/HDAC5/TFEB/MuRF1 axis mediates Ang II induced skeletal muscle atrophy. Nuclear TFEB specifically binds to conserved E-box motifs in the MuRF1 promoter localized close to its transcription start site. PKD1 together with HDAC5 controls TFEB activity at the MuRF1 promoter. Inhibition of this signaling pathway could be important to combat Ang II associated muscle wasting disorders such as cardiac cachexia.

Text mining of the figure suggests these Homo sapiens genes: PKD1, HDAC5, TFEB
